MNXR175162: xenobiotic-transporting ATPase

Reaction: H(+) (MNXM1) [side 1] + ADP (MNXM40333) [side 1] + cefaloridine (MNXM45946) [side 2] + phosphate (MNXM9) [side 1] = ATP (MNXM3) [side 1] + cefaloridine (MNXM45946) [side 1] + H2O (WATER) [side 1]
Mass and charge balanced. Transport between compartments.
EC numbers: 3.6.3.44 (Transferred entry: 7.6.2.2)

The same reaction in each source database:
- ModelSEED rxn18860 (xenobiotic-transporting ATPase; 3.6.3.44-RXN.ce.metaexp.CPD-9228_CPD-9228; ATP phosphohydrolase (steroid-exporting); ATP phosphohydrolase (xenobiotic-exporting); MDR protein; P-glycoprotein; PDR protein; multidrug-resistance protein; pleiotropic-drug-resistance protein; steroid-transporting ATPase): H2O [inside] + ATP [inside] + Cefaloridine [inside] = ADP [inside] + Phosphate [inside] + H+ [inside] + Cefaloridine [outside]
